Pathway figure: Protein phosphatases and their regulation in the control of mitosis
Paper: Protein phosphatases and their regulation in the control of mitosis. Satoru Mochida, et al. EMBO Rep. 2012 Mar;13(3):197-203. PMC3323141, Figure 3
Candidate Homo sapiens genes, from OCR of the figure and alias matching: CDK1, CDC25A, CDC25B, ARPP19, CDC25C

Caption: Red arrows show factors that promote mitosis, whereas blue ones support interphase. +PO4 and –PO4 denote phosphorylation and dephosphorylation, respectively. PPase-X and PPase-Y are the as-yet-unidentified protein phosphatases that deactivate the Gwl pathway. ARPP-19, cyclic-AMP-regulated phosphoprotein of 19 kDa; CDK1, cyclin-dependent kinase 1; Ensa, α-endosulfine; Gwl, Greatwall.
